Pathway figure: Preparative CBB-stained 2D gel of the soluble chloroplast proteome of Arabidopsis
Paper: An Arabidopsis soluble chloroplast proteomic analysis reveals the participation of the Executer pathway in response to increased light conditions. Estefanía Uberegui, et al. J Exp Bot. 2015 Apr;66(7):2067-2077. PMC4378640, F3

Caption: Preparative CBB-stained 2D gel of the soluble chloroplast proteome of Arabidopsis. The positions and numbers of the 47 identified protein spots are indicated according to the numbering in .
